MT-CO2: pathway-derived functional interactions
Reactome functional interaction network. Organism: Homo sapiens.

- MT-CO2 inhibits (-) and is acted on by [activation, inhibition] HIGD1C.
- MT-CO2 is acted on by [activation] HIGD1A, HIGD2A, RAB5IF.
- MT-CO2 is acted on by [catalysis, same complex, shared input] COA3.
- MT-CO2 is acted on by [catalysis] COA5, COQ10A, COQ10B, COX11, COX15, COX16, COX18, COX19, SCO1, SCO2.
- MT-CO2 is functionally linked, without direction, to [catalysis, inhibition] CYCS.
- MT-CO2 is functionally linked, without direction, to [same complex, same reaction, shared input] COX4I1, COX4I2, COX5A, COX6A1, COX6A2, COX6B1, COX6B2, COX6C, COX7A1, COX7A2, COX7A2L, COX7B, COX7C, COX8A, COX8C, MT-CO1, MT-CO3, NDUFA4.
- MT-CO2 is functionally linked, without direction, to [same complex, same reaction] COX5B.
- MT-CO2 is functionally linked, without direction, to [same complex, shared input] CMC1, COA1, COX14, COX20, SMIM20, SURF1, TMEM177, YME1L1.
- MT-CO2 is functionally linked, without direction, to [same complex] MPO.
- MT-CO2 is functionally linked, without direction, to [shared input] COX17, TIMM21.